iCstrKCNa01FB23 (BioModels MODEL2304270005): Degradation of aromatic compounds
Organism: Corynebacterium striatum
12 reactions and 6 genes.

1. 3-(3-hydroxy-phenyl)propionate hydroxylase, EC 1.14.13.127
   3-(3-hydroxy-phenyl)propionate + H+ + NADH + O2 -> 3-(2,3-Dihydroxyphenyl)propanoate + H2O + NAD+  (cytosol)
   Genes: WP_086890497

2. 2,3-dihydroxypheylpropionate 1,2-dioxygenase, EC 1.13.11.16
   3-(2,3-Dihydroxyphenyl)propanoate + O2 -> H+ + 2-Hydroxy-6-oxonona-2,4-diene-1,9-dioate  (cytosol)

3. 2-hydroxy-6-ketonona-2,4-dienedioic acid hydrolase, EC 3.7.1.14
   H2O + 2-Hydroxy-6-oxonona-2,4-diene-1,9-dioate -> H+ + 2-Oxopent-4-enoate + Succinate  (cytosol)
   Genes: WP_086892223

4. 2-oxopent-4-enoate hydratase, EC 4.2.1.80
   H2O + 2-Oxopent-4-enoate -> 4-Hydroxy-2-oxopentanoate  (cytosol)
   Genes: WP_086890503

5. HOPNTAL3, EC 4.1.3.39
   4-Hydroxy-2-oxopentanoate -> Acetaldehyde + Pyruvate  (cytosol)

6. Catechol 2 3 dioxygenase, EC 1.13.11.2
   O2 + Catechol -> 2-Hydroxymuconate semialdehyde + H+  (cytosol)
   Genes: WP_086890502

7. 2 hydroxymuconic semi aldehyde, EC 3.7.1.9
   H2O + 2-Hydroxymuconate semialdehyde -> Formate + H+ + 2-Oxopent-4-enoate  (cytosol)

8. 4 hydroxyphenylacetate 3 monooxygenase nadh, EC 1.14.14.9
   H+ + NADH + O2 + 4-Hydroxyphenylacetate -> H2O + NAD+ + 3-4-Dihydroxyphenylacetate  (cytosol)
   Genes: WP_086891376

9. 3 4 dihydroxyphenylacetate 2 3 dioxygenase, EC 1.13.11.15
   O2 + 3-4-Dihydroxyphenylacetate -> H+ + 2-Hydroxy-5-carboxymethylmuconate-Semialdehyde  (cytosol)

10. 4 carboxy 2 hydroxymuconate 6 semialdehyde dehydrogenase, EC 1.2.1.60
   H2O + NAD+ + 2-Hydroxy-5-carboxymethylmuconate-Semialdehyde -> 2 H+ + NADH + 5-Carboxymethyl-2-hydroxymuconate  (cytosol)
   Genes: WP_086890501

11. 5 carboxymethyl 2 hydroxymuconate delta isomerase, EC 5.3.3.10
   5-Carboxymethyl-2-hydroxymuconate -> 5-Carboxy-2-oxohept-3-enedioate  (cytosol)

12. Methylmalonate-semialdehyde dehydrogenase (propanol), EC 1.2.1.87
   CoA + NAD+ + Propanal <-> H+ + NADH + Propanoyl-CoA  (cytosol)